Pathway figure: Gene expression profiling analysis reveals arsenic-induced cell cycle arrest and apoptosis in p53-proficient and p53-deficient cells through differential gene pathways
Paper: PMC2677763
Text mining of the figure suggests these Homo sapiens genes: FOS, ATF1, ATF2, ATF3, CAT, SOD1, ATF4, MAF, ATF5, ATF7IP, BATF, KEAP1, JUN, KLHL1, KLHL10, GSR, GPX2, HMOX2, GPX1, EPHX2, EPHX1, UGT1A1, GPX3, UGT8, GPX4, IDH1, GGT1, GPX5, PRDX1, GPX7, PRDX2, MGST1, GSS
